Isoquinolines
organism not stated, Comparative Toxicogenomics Database, MeSH D007546

Interactions in context:
- [CYP2E1 protein co-treated with Acetylcysteine] affects the metabolism of Isoquinolines (PMID 21395287)
- Acetylcysteine affects the reaction [[CYP3A4 protein co-treated with NADP] results in increased metabolism of Isoquinolines] (PMID 21395287)
- [CYP3A4 protein co-treated with NADP] results in increased metabolism of Isoquinolines (PMID 21395287)
